Biosynthesis of exopolysaccharide in Lactobacillus johnsonii

Organism: Lactobacillus johnsonii (NCBI taxon 33959)
Biosynthetic class: saccharide
Locus: EF138835.1
Annotation: completeness unknown, quality questionable.

Compounds
- exopolysaccharide

Genes, in cluster order
- NCC2767LJ0002 (ABM21425.1): hypothetical protein
- NCC2767LJ0003 (ABM21426.1): eps transcriptional regulator
- NCC2767LJ0004 (ABM21427.1): polymerization and chain length determination protein. predicted role: biosynthetic, additional
- NCC2767LJ0005 (ABM21428.1): polymerization and chain length determination protein. predicted role: biosynthetic, additional
- NCC2767LJ0006 (ABM21429.1): polymerization and chain length determination protein
- NCC2767LJ0007 (ABM21430.1): phospho-glycosyltransferase. predicted role: biosynthetic, additional; domains Bac_transf
- NCC2767LJ0008 (ABM21431.1): glycosyltransferase
- NCC2767LJ0009 (ABM21432.1): glycosyltransferase. predicted role: biosynthetic, additional; domains Glycos_transf_1
- NCC2767LJ0010 (ABM21433.1): glycosyltransferase. predicted role: biosynthetic, additional; domains Glycos_transf_1
- NCC2767LJ0011 (ABM21434.1): glycosyltransferase. predicted role: biosynthetic, additional; domains Glycos_transf_1
- NCC2767LJ0012 (ABM21435.1): glycosyltransferase. predicted role: biosynthetic, additional; domains Glycos_transf_2
- NCC2767LJ0013 (ABM21436.1): polymerization and export protein
- NCC2767LJ0014 (ABM21437.1): UDP-galactopyranose mutase
- NCC2767LJ0015 (ABM21438.1): glycosyltransferase
- NCC2767LJ0016 (ABM21439.1): polymerization and export protein. predicted role: biosynthetic, additional; domains Polysacc_synt
- NCC2767LJ0017 (ABM21440.1): membrane protein
- NCC2767LJ0018 (ABM21441.1): hypothetical protein
- NCC2767LJ0019 (ABM21442.1): hypothetical protein
- NCC2767LJ0020 (ABM21443.1): hypothetical protein
- NCC2767LJ0021 (ABM21444.1): sugar biosynthesis protein. predicted role: biosynthetic, additional; domains dTDP_sugar_isom
- NCC2767LJ0022 (ABM21445.1): sugar biosynthesis protein. predicted role: biosynthetic, additional; domain order NAD_binding_4
- NCC2767LJ0023 (ABM21446.1): hypothetical protein
- NCC2767LJ0024 (ABM21447.1): transcriptional regulator

References: PMID 17142402